cg1935 regulon
Corynebacterium glutamicum ATCC 13032, CoryneRegNet 7

Activated targets (3):
- ptsG (cg1537): site aaaagtattaccttt, experimental, PMID 18047570
- pck (cg3169): experimental, PMID 23873914
- ptsS (cg2925): experimental, PMID 18047570

Repressed targets (8):
- gnd (cg1643): site attgatcgtacttga, experimental, PMID 18047570
Operon starting at cg1774
  - zwf (cg1778): experimental, PMID 18047570
  - devB (cg1780): experimental, PMID 18047570
  - tkt (cg1774): experimental, PMID 18047570
  - tal (cg1776): experimental, PMID 18047570
  - opcA (cg1779): experimental, PMID 18047570
- gntP (cg3216): site tttgatcatactaat, experimental, PMID 18047570
- gntV (cg2732): site tatgatagtaccaat, experimental, PMID 18047570
